MNXR163190: UDP-N-acetyl-beta-L-pneumosamine dehydrogenase

Reaction: UDP-2-acetamido-2,6-dideoxy-beta-L-lyxo-4-hexulose + NADH = UDP-N-acetyl-beta-L-pneumosamine + NAD(+)
Not balanced or not checked.
Compounds:
- UDP-2-acetamido-2,6-dideoxy-beta-L-lyxo-4-hexulose (MNXM1094403; biggM:udp2aca26ddl4h)
- NADH (MNXM10; chebi:57945), C21H27N7O14P2, charge -2, SMILES NC(=O)C1=CN([C@@H]2O[C@H](COP(=O)([O-])OP(=O)([O-])OC[C@H]3O[C@@H](N4C=NC5=C4N=CN=C5N)[C@H](O)[C@@H]3O)[C@@H](O)[C@H]2O)C=CC1
- UDP-N-acetyl-beta-L-pneumosamine (MNXM1094410; biggM:udpacpnma)
- NAD(+) (MNXM8; chebi:57540), C21H26N7O14P2, charge -1, SMILES NC(=O)C1=CC=C[N+]([C@@H]2O[C@H](COP(=O)([O-])OP(=O)([O-])OC[C@H]3O[C@@H](N4C=NC5=C4N=CN=C5N)[C@H](O)[C@@H]3O)[C@@H](O)[C@H]2O)=C1

The same reaction in each source database:
- BiGG UDPAPD_2 (UDP-N-acetyl-beta-L-pneumosamine dehydrogenase): Nicotinamide adenine dinucleotide + UDP-N-acetyl-beta-L-pneumosamine = H+ + Nicotinamide adenine dinucleotide - reduced + UDP-2-acetamido-2,6-dideoxy-beta-L-lyxo-4-hexulose
